Pathway figure: 5-HT can transmit signals through two pathways: G protein-coupled receptors (GPCRs) and serotonylation
Paper: The effects of 5-HT on vascular endothelial dysfunction in patients with panic disorder. Yueqi Feng, et al. Front Cardiovasc Med. 2025;12(NA). PMC12405210, F2

Caption: 5-HT can transmit signals through two pathways: G protein-coupled receptors (GPCRs) and serotonylation. (1) In ECs, 5-HT can bind to the 5-HT1B receptor, leading to the activation of the PI3K/Akt pathway and the phosphorylation of eNOS, which mediates the generation of NO. (2) In addition, 5-HT that is reuptaked into the cell via SERT can combine with protein substrates containing glutamine residues under the catalysis of TG2, causing serotonylation of the substrates and the activation of related signaling pathways. PI3K: phosphoinositol-3 kinase; PIP2: phosphatidylinositol-4,5-bisphosphate; PIP3: phosphatidylinositol-3,4,5-trisphosphate; PTEN: phosphatase and tensin homolog; PDK1: 3-phosphoinositide-dependent protein kinase-1; Akt: Protein Kinase B; eNOS: endothelial nitric oxide synthase; NO: nitric oxide; TG2: transglutaminases 2. (By Figdraw.)
